Candidate Homo sapiens genes, from OCR of the figure and alias matching: LDLR, PRKAA1, ICAM1, SIRT3, PFKFB3, VCAM1, CDH2, RHOA, ATG5, MTOR, PDK1, TIGAR, CDH5, ROCK1

Caption: Mechanism of glucose metabolism reprogramming of VECs in atherosclerosis. Pyruvate dehydrogenase complex (PDHC) reduces lactate production and prevents barrier dysfunction. Furthermore, the activation of σ1 enhanced endothelial barrier function. In contrast, increased glycolytic flux promotes endothelial cell dysfunction and can damage barrier function by affecting the level of VE-calmodulin. Increased lactate induces ERK1/2 for VE-calmucin hydrolysis and increases cell permeability. PFKFB3 can break vascular barriers by upregulating VE-calmucin endocytosis, inhibit N-calmucin or upregulate the expression of NF-κB. The PI3K/Akt signaling pathway not only induces GLUT1, but also inhibits autophagy induced by mTOR. SIRT3 can stimulate ATG5 and up-regulate the expression of PKM2 dimers. Activated Beclin-1, LC3-II and inhibited p62 can stimulate the autophagy. Furthermore, PFKFB3 stimulates autophagy by activating NF-κB. In addition, glycolysis mediated by PFKFB3 can help the activation of macrophages and VECs, the disturbed flow can activate HIF-1α regulated by NOX4-derived ROS, thereby promoting the expression of glycolysis-related enzymes and PDK-1. Furthermore, PRKAA1 can enhance glycolytic flux and induce the proliferation of VECs by mediating AMPK and HIF-1α pathway. The production of TNF-α by VECs and macrophages is involved in activating the HIF-1α pathway. The proliferation of VECs can also be stimulated by activated VEGF and FGF. TIGAR, TP53 induced glycolysis and apoptosis regulator; LC3-II, microtubule-associated protein light chain 3 II; NADPH, transforming growth factor-β/nicotinamide adenine dinucleotide phosphate; p62, sequestosome 1; GLUT1, facilitative glucose transporter; Ang II, Angiotensin II; AT1R, angiotensin II type 1 receptor; SIRT3, sirtuin 3; ATG5, autophagy-related gene 5; PKM2, pyruvate kinase M2; AKT, protein kinase B; mTOR, mammalian target of rapamycin; PI3K, Phosphoinositide 3-kinase; ICAM-1, intercellular cell adhesion molecule-1; VCAM-1, vascular cell adhesion molecule 1; NF-κB, nuclear Factor kappa-light-chain-enhancer of activated b cells; PRKAA1/AMPK, 5’ AMP-activated protein kinase; HIF-1α, hypoxia-inducible factor-1α; TNF-α, tumor necrosis factor-α; PDK1, 3-phosphoinositide-dependent protein kinase-1; ROS, reactive oxygen species; PFKFB3, 6-phosphofructo-2-kinase/fructose-2, 6-biphosphatase 3; 3PO, 3-(3-pyridinyl)-1-(4-pyridinyl)-2-propen-1-one; PFK15, phosphofructokinase15; ERK1/2, extracellular regulated protein kinases; RhoA, ras homolog gene family, member A; ROCK1, rho-associated protein kinase1; SIPR2, sphingosine -1-phosphate receptor 2; LDL, low-density lipoprotein; LDLR, low-density lipoprotein receptor; TNFR1, tumor necrosis factor receptor 1; FGF, fibroblast growth factor; FGFR, fibroblast growth factor receptor; VEGF, vascular endothelial growth factor; VEGFR, vascular endothelial growth factor receptor
Paper: Glucose Metabolism Reprogramming of Vascular Endothelial Cells and Its Implication in Development of Atherosclerosis. Shiwen Luo, et al. Rev Cardiovasc Med. 2024 Nov;25(11). PMC11607510, F4
Pathway figure: Glucose metabolism reprogramming of VECs  in atherosclerosis
